Caption: The REM-off region is represented by the vlPAG and LPT, and the REM-on region is represented by the PC and SLD. The SLD (or analogous nucleus in humans) +/− PC projects to spinal interneurons (“direct route,” denoted by the line from SLD/PC to spinal interneurons) and likely represents the final common pathway that causes active inhibition of skeletal muscle activity in REM sleep. The “indirect route,” denoted by the line from the MCRF to the spinal interneurons, may also contribute to EMG atonia. Excitatory projections represented by ⊕, inhibitory projections represented by ⊝, with the size of these symbols representing the relative effect of each projection on the synapsing nuclei. The net effect of these pontomedullary influences on bulbar and spinal motor neurons is to actively inhibit neuronal firing during REM sleep, which is reflected by the absence of electromyographic (EMG) activity on polysomnography (PSG).Note: the abbreviations for each structure are spelled out in .
Paper: Idiopathic REM Sleep Behavior Disorder in the development of Parkinson’s Disease. Bradley F. Boeve. Lancet Neurol. ;12(5):469-482. PMC4779953, F2
Pathway figure: Idiopathic REM Sleep Behavior Disorder in the development of Parkinson’s Disease
